Regulatory effect of traditional Chinese medicines on signaling pathways of process from chronic atrophic gastritis to gastric cancer
Regulatory effect of traditional Chinese medicines on signaling pathways of process from chronic atrophic gastritis to gastric cancer. Xinnan Liu, et al. Chin Herb Med. 2022 Jan;14(1):5-19. PMC9476726, F9

Interaction of key factors upstream and downstream in TGF-β1/Smad3 signaling pathway.

Automatic matches of the figure's words to Homo sapiens gene names (unchecked): MTOR, SMAD2, SMAD3
